DUMP biosynthesis in Yersinia pestis bv. Antiqua (strain Nepal516)

Class: Pyrimidine metabolism

Sub-pathway: dUMP from dCTP (dUTP route)
Step 1 of 2: dCTP deaminase, gene dcd (YPN_2455), UniProt Q1CGU7, EC 3.5.4.13
  dCTP + H2O + H(+) = dUTP + NH4(+) [RHEA:22680]
  Function: Catalyzes the deamination of dCTP to dUTP.
  Evidence for the pathway: by sequence model
